SynGO synapse annotation of PIN1
Organism: Homo sapiens
Type: Gene Ontology causal activity model
Rationale: Fig.1 Pin1 protein is present in the PSD fraction derived from cortical tissues of human brain. Literal: "Pin1 proteins exist in detergent-resistant dendritic rafts and PSD fractions" Fig. 2 Pin1 protein, in cortical neurons partially colocalyze with NR1 and Shank3 proteins" Literal: "Pin1 proteins also partly colocalized with NR1 proteins along with Shank3 proteins at the dendritic spines of excitatory neuron". Experimental description: Synaptosome, Dendritic Raft, and PSD Preparation are prepared from **human samples** Literal from M&M: "Synaptosomes were prepared from frontal cortical tissues of human brains" Experiment of neuronal colture staining are made in **mouse** Literal from M&M: "Cortical neurons of C57/BL6 mice at E18 and Pin1 knockout mice at P0 were cultured on coverslips for immunocytochemical analysis" 17/5/2017 Pim - I agreed with annotation to human species since fractionation data has the highest resolution and is additionally supported by IF in mouse.
Gene products: PIN1

Annotated activities:
1. activity of PIN1 [cell fractionation, cell-based assay, confocal microscopy, immunodetection assay, qualitative western immunoblotting: PMID 28458925]
   occurs in: postsynaptic cytosol (part of glutamatergic synapse (part of cerebral cortex)) [PMID 28458925]